Target: ING5+JADE1+KAT7
Organism: Homo sapiens
Identifier: complex of O95251_Q6IE81_Q8WYH8

Regulation collected from pathway and interaction resources:
Binding partners, no direction known: MCM2+MCM3+MCM4+MCM5+MCM6+MCM7 [SPIKE; PMID 16387653]

Intercellular roles and location: intracellular